MNXR201228: beta-tubulin-glutamate ligase

Reaction: (L-glutamyl)(n)-gamma-L-glutamyl-L-glutamyl-[beta-tubulin] + ATP + L-glutamate = (L-glutamyl)(n+1)-gamma-L-glutamyl-L-glutamyl-[beta-tubulin] + ADP + phosphate
Not balanced or not checked.
Compounds:
- (L-glutamyl)(n)-gamma-L-glutamyl-L-glutamyl-[beta-tubulin] (MNXM1560847; rheaP:17636)
- ATP (MNXM3; chebi:30616), C10H12N5O13P3, charge -4, SMILES NC1=NC=NC2=C1N=CN2[C@@H]1O[C@H](COP(=O)([O-])OP(=O)([O-])OP(=O)([O-])[O-])[C@@H](O)[C@H]1O
- L-glutamate (MNXM741173; chebi:29985), C5H8NO4, charge -1, SMILES [NH3+][C@@H](CCC(=O)[O-])C(=O)[O-]
- (L-glutamyl)(n+1)-gamma-L-glutamyl-L-glutamyl-[beta-tubulin] (MNXM1560848; rheaP:17637)
- ADP (MNXM40333; chebi:456216), C10H12N5O10P2, charge -3, SMILES NC1=NC=NC2=C1N=CN2[C@@H]1O[C@H](COP(=O)([O-])OP(=O)([O-])[O-])[C@@H](O)[C@H]1O
- phosphate (MNXM9; chebi:43474), HO4P, charge -2, SMILES [H]OP(=O)([O-])[O-]
EC numbers: 6.3.2.62 (beta-tubulin-glutamate ligase)

The same reaction in each source database:
- Rhea 69212: (L-glutamyl)(n)-gamma-L-glutamyl-L-glutamyl-[beta-tubulin] + L-glutamate + ATP = (L-glutamyl)(n+1)-gamma-L-glutamyl-L-glutamyl-[beta-tubulin] + ADP + phosphate + H(+)
